Rotenone (part 5 of 8)
Rattus norvegicus, Comparative Toxicogenomics Database, MeSH D012402

- Rotenone results in decreased cell population proliferation, in Mesencephalon, Neurons, Cell Line, Transformed (PMID 23441691)
- Rotenone results in decreased cell population proliferation, in Heart, Cell Line (PMID 25725130)
- [Rotenone results in decreased cell population proliferation] which results in increased abundance of Dopamine, in PC12 Cells (PMID 18579341)
- SB 216763 inhibits the reaction [Rotenone results in decreased cell population proliferation], in PC12 Cells (PMID 27045591)
- YWHAE mutant form promotes the reaction [Rotenone results in decreased cell population proliferation], in PC12 Cells (PMID 24002177)
- 1-(1-acetyl-piperidine-4-yl)-3-adamantan-1-yl-urea inhibits the reaction [Rotenone results in decreased cell redox homeostasis], in Dopaminergic Neurons, Cell Line (PMID 30472438)
- 1-(1-acetyl-piperidine-4-yl)-3-adamantan-1-yl-urea inhibits the reaction [[Rotenone results in decreased cell redox homeostasis] which results in increased abundance of Antioxidants], in Dopaminergic Neurons, Cell Line (PMID 30472438)
- 2-(2-amino-3-methoxyphenyl)-4H-1-benzopyran-4-one inhibits the reaction [Aprepitant inhibits the reaction [Rotenone results in decreased cell redox homeostasis]], in Corpus Striatum (PMID 37224993)
- Aprepitant inhibits the reaction [Rotenone results in decreased cell redox homeostasis], in Corpus Striatum (PMID 37224993)
- Histone Deacetylase Inhibitors inhibits the reaction [icariin inhibits the reaction [Rotenone results in decreased cell redox homeostasis]], in PC12 Cells (PMID 31251943)
- icariin inhibits the reaction [Rotenone results in decreased cell redox homeostasis], in PC12 Cells (PMID 31251943)
- Roflumilast inhibits the reaction [Rotenone results in decreased cell redox homeostasis], in Mesencephalon (PMID 37105514)
- Rotenone results in decreased cell redox homeostasis, in Dopaminergic Neurons, Cell Line (PMID 30472438)
- Rotenone results in decreased cell redox homeostasis, in PC12 Cells (PMID 31251943)
- Rotenone results in decreased cell redox homeostasis, in Corpus Striatum (PMID 37224993)
- Rotenone results in decreased cell redox homeostasis, in Mesencephalon (PMID 37105514)
- [Rotenone results in decreased cell redox homeostasis] which results in increased abundance of Antioxidants, in Dopaminergic Neurons, Cell Line (PMID 30472438)
- EXOG protein inhibits the reaction [Rotenone results in decreased cellular metabolic process], in PC12 Cells (PMID 33515431)
- Rotenone results in decreased cellular metabolic process, in Insulin-Secreting Cells, Cell Line, Tumor (PMID 35544339)
- Rotenone results in decreased cellular metabolic process, in PC12 Cells (PMID 33515431)
- Alamethicin inhibits the reaction [[Myristic Acid co-treated with Succinic Acid co-treated with Rotenone co-treated with Adenosine Diphosphate] results in decreased cellular respiration], in Muscle, Skeletal, Mitochondria (PMID 31629068)
- [malonic acid co-treated with Succinic Acid co-treated with Rotenone co-treated with Adenosine Diphosphate] results in decreased cellular respiration, in Muscle, Skeletal, Mitochondria (PMID 31629068)
- [Myristic Acid co-treated with Succinic Acid co-treated with Rotenone co-treated with Adenosine Diphosphate] results in decreased cellular respiration, in Muscle, Skeletal, Mitochondria (PMID 31629068)
- Rotenone results in decreased cellular respiration (PMID 17123556)
- Bibenzyls inhibits the reaction [Rotenone results in increased cellular response to DNA damage stimulus], in PC12 Cells (PMID 28245986)
- Quercetin inhibits the reaction [Rotenone results in increased cellular response to DNA damage stimulus], in Brain (PMID 27252111)
- [Rotenone co-treated with Polylactic Acid-Polyglycolic Acid Copolymer] results in increased cellular response to DNA damage stimulus, in Optic Nerve (PMID 23816754)
- Rotenone results in increased cellular response to DNA damage stimulus, in Brain (PMID 27252111)
- Rotenone results in increased cellular response to DNA damage stimulus, in PC12 Cells (PMID 28245986)
- Rifampin inhibits the reaction [Rotenone results in increased cellular response to rotenone], in PC12 Cells (PMID 28132806)
- Rotenone results in increased cellular response to rotenone, in Liver (PMID 28110601)
- Rotenone results in increased cellular response to rotenone, in PC12 Cells (PMID 28132806)
- Rotenone results in increased cellular response to rotenone, in Corpus Striatum (PMID 25502462)
- Ursodeoxycholic Acid inhibits the reaction [Rotenone results in increased cellular response to rotenone], in Corpus Striatum (PMID 25502462)
- Rotenone affects circadian regulation of gene expression, in Suprachiasmatic Nucleus (PMID 28577110)
- Rotenone affects circadian regulation of gene expression, in Pineal Gland (PMID 28577110)
- Rotenone affects circadian regulation of gene expression, in Substantia Nigra (PMID 28577110)
- nootkatone inhibits the reaction [Rotenone results in decreased cognition], in Brain (PMID 35833337)
- Rotenone results in decreased cognition, in Pars Compacta (PMID 36553663)
- Rotenone results in decreased cognition, in Brain (PMID 35833337)
- carbidopa, levodopa drug combination inhibits the reaction [[Rotenone affects detection of oxidative stress] which results in decreased abundance of Glutathione], in Brain (PMID 34042043)
- carbidopa, levodopa drug combination inhibits the reaction [[Rotenone affects detection of oxidative stress] which results in decreased superoxide dismutase activity], in Brain (PMID 34042043)
- carbidopa, levodopa drug combination inhibits the reaction [[Rotenone affects detection of oxidative stress] which results in increased abundance of Malondialdehyde], in Brain (PMID 34042043)
- carbidopa, levodopa drug combination inhibits the reaction [[Rotenone affects detection of oxidative stress] which results in increased abundance of Nitric Oxide], in Brain (PMID 34042043)
- Curcumin inhibits the reaction [[Rotenone affects detection of oxidative stress] which results in decreased abundance of Glutathione], in Brain (PMID 34042043)
- Curcumin inhibits the reaction [[Rotenone affects detection of oxidative stress] which results in decreased superoxide dismutase activity], in Brain (PMID 34042043)
- Curcumin inhibits the reaction [[Rotenone affects detection of oxidative stress] which results in increased abundance of Malondialdehyde], in Brain (PMID 34042043)
- Curcumin inhibits the reaction [[Rotenone affects detection of oxidative stress] which results in increased abundance of Nitric Oxide], in Brain (PMID 34042043)
- repaglinide inhibits the reaction [Rotenone results in increased detection of oxidative stress], in Corpus Striatum (PMID 36538285)
- Rotenone affects detection of oxidative stress, in Brain (PMID 34042043)
- [Rotenone affects detection of oxidative stress] which results in decreased abundance of Glutathione, in Brain (PMID 34042043)
- [Rotenone affects detection of oxidative stress] which results in decreased superoxide dismutase activity, in Brain (PMID 34042043)
- [Rotenone affects detection of oxidative stress] which results in increased abundance of Malondialdehyde, in Brain (PMID 34042043)
- [Rotenone affects detection of oxidative stress] which results in increased abundance of Nitric Oxide, in Brain (PMID 34042043)
- Rotenone results in increased detection of oxidative stress, in Corpus Striatum (PMID 35187747, 36538285, 36965781)
- Rotenone results in increased detection of oxidative stress, in Liver (PMID 35253580)
- Rotenone results in increased detection of oxidative stress, in Prefrontal Cortex (PMID 36965781)
- Rotenone results in increased detection of oxidative stress, in Cerebellum (PMID 36965781)
- [Rotenone results in increased detection of oxidative stress] which results in decreased abundance of Glutathione, in Prefrontal Cortex (PMID 36965781)
- [Rotenone results in increased detection of oxidative stress] which results in decreased abundance of Glutathione, in Cerebellum (PMID 36965781)
- [Rotenone results in increased detection of oxidative stress] which results in decreased abundance of Glutathione, in Corpus Striatum (PMID 36965781)
- [Rotenone results in increased detection of oxidative stress] which results in increased abundance of Malondialdehyde, in Corpus Striatum (PMID 35187747, 36965781)
- [Rotenone results in increased detection of oxidative stress] which results in increased abundance of Malondialdehyde, in Liver (PMID 35253580)
- [Rotenone results in increased detection of oxidative stress] which results in increased abundance of Malondialdehyde, in Prefrontal Cortex (PMID 36965781)
- [Rotenone results in increased detection of oxidative stress] which results in increased abundance of Malondialdehyde, in Cerebellum (PMID 36965781)
- [Rotenone results in increased detection of oxidative stress] which results in increased abundance of Nitrites, in Corpus Striatum (PMID 35187747)
- [Rotenone results in increased detection of oxidative stress] which results in increased abundance of Reactive Oxygen Species, in Liver (PMID 35253580)
- [Rotenone results in increased detection of oxidative stress] which results in increased protein oxidation, in Corpus Striatum (PMID 35187747)
- taxifolin inhibits the reaction [[Rotenone results in increased detection of oxidative stress] which results in increased abundance of Malondialdehyde], in Corpus Striatum (PMID 35187747)
- taxifolin inhibits the reaction [[Rotenone results in increased detection of oxidative stress] which results in increased abundance of Nitrites], in Corpus Striatum (PMID 35187747)
- taxifolin inhibits the reaction [[Rotenone results in increased detection of oxidative stress] which results in increased protein oxidation], in Corpus Striatum (PMID 35187747)
- vinpocetine inhibits the reaction [[Rotenone results in increased detection of oxidative stress] which results in decreased abundance of Glutathione], in Prefrontal Cortex (PMID 36965781)
- vinpocetine inhibits the reaction [[Rotenone results in increased detection of oxidative stress] which results in decreased abundance of Glutathione], in Cerebellum (PMID 36965781)
- vinpocetine inhibits the reaction [[Rotenone results in increased detection of oxidative stress] which results in decreased abundance of Glutathione], in Corpus Striatum (PMID 36965781)
- vinpocetine inhibits the reaction [[Rotenone results in increased detection of oxidative stress] which results in increased abundance of Malondialdehyde], in Prefrontal Cortex (PMID 36965781)
- vinpocetine inhibits the reaction [[Rotenone results in increased detection of oxidative stress] which results in increased abundance of Malondialdehyde], in Cerebellum (PMID 36965781)
- vinpocetine inhibits the reaction [[Rotenone results in increased detection of oxidative stress] which results in increased abundance of Malondialdehyde], in Corpus Striatum (PMID 36965781)
- ZM 241385 inhibits the reaction [[Rotenone affects detection of oxidative stress] which results in decreased abundance of Glutathione], in Brain (PMID 34042043)
- ZM 241385 inhibits the reaction [[Rotenone affects detection of oxidative stress] which results in decreased superoxide dismutase activity], in Brain (PMID 34042043)
- ZM 241385 inhibits the reaction [[Rotenone affects detection of oxidative stress] which results in increased abundance of Malondialdehyde], in Brain (PMID 34042043)
- ZM 241385 inhibits the reaction [[Rotenone affects detection of oxidative stress] which results in increased abundance of Nitric Oxide], in Brain (PMID 34042043)
- carbidopa, levodopa drug combination inhibits the reaction [Rotenone results in increased DNA catabolic process, endonucleolytic], in Brain (PMID 34042043)
- Curcumin inhibits the reaction [Rotenone results in increased DNA catabolic process, endonucleolytic], in Brain (PMID 34042043)
- Rotenone results in increased DNA catabolic process, endonucleolytic, in Brain (PMID 34042043)
- ZM 241385 inhibits the reaction [Rotenone results in increased DNA catabolic process, endonucleolytic], in Brain (PMID 34042043)
- asiaticoside inhibits the reaction [Rotenone results in decreased dopamine biosynthetic process], in Corpus Striatum (PMID 28238857)
- Levodopa inhibits the reaction [Rotenone results in decreased dopamine biosynthetic process], in Corpus Striatum (PMID 28238857)
- Quercetin inhibits the reaction [Rotenone results in decreased dopamine biosynthetic process], in Brain (PMID 23357119, 27252111)
- Resveratrol inhibits the reaction [Rotenone results in decreased dopamine biosynthetic process], in Corpus Striatum (PMID 27016191)
- Rotenone results in decreased dopamine biosynthetic process, in Corpus Striatum (PMID 27016191, 28238857)
- Rotenone results in decreased dopamine biosynthetic process, in Brain (PMID 23357119, 27252111)
- 1-((5-chloro-1H-indol-2-yl)carbonyl)-4-methylpiperazine inhibits the reaction [[Rotenone affects dopamine metabolic process] which results in decreased abundance of Dopamine], in Neostriatum (PMID 30408497)
- carbidopa, levodopa drug combination inhibits the reaction [[Rotenone affects dopamine metabolic process] which results in decreased abundance of Dopamine], in Brain (PMID 34042043)
- Chloroquine inhibits the reaction [Venlafaxine Hydrochloride inhibits the reaction [[Rotenone affects dopamine metabolic process] which results in decreased abundance of Dopamine]], in Neostriatum (PMID 35104487)
- Curcumin inhibits the reaction [[Rotenone affects dopamine metabolic process] which results in decreased abundance of Dopamine], in Brain (PMID 34042043)
- Dabigatran inhibits the reaction [[Rotenone affects dopamine metabolic process] which results in decreased abundance of Dopamine], in Corpus Striatum (PMID 28585189)
- Roflumilast inhibits the reaction [[Rotenone affects dopamine metabolic process] which results in decreased abundance of Dopamine], in Corpus Striatum (PMID 36706892)
- Rotenone affects dopamine metabolic process, in PC12 Cells (PMID 25601988)
- Rotenone affects dopamine metabolic process, in Brain (PMID 34042043)
- Rotenone affects dopamine metabolic process, in Corpus Striatum (PMID 28585189, 32088201, 35187747)
- Rotenone affects dopamine metabolic process, in Neostriatum (PMID 30408497, 35104487)
- [Rotenone affects dopamine metabolic process] which results in decreased abundance of Dopamine, in Brain (PMID 34042043)
- [Rotenone affects dopamine metabolic process] which results in decreased abundance of Dopamine, in Corpus Striatum (PMID 28585189, 32088201, 35187747)
- [Rotenone affects dopamine metabolic process] which results in decreased abundance of Dopamine, in Neostriatum (PMID 30408497, 35104487)
- taxifolin inhibits the reaction [[Rotenone affects dopamine metabolic process] which results in decreased abundance of Dopamine], in Corpus Striatum (PMID 35187747)
- Venlafaxine Hydrochloride inhibits the reaction [[Rotenone affects dopamine metabolic process] which results in decreased abundance of Dopamine], in Neostriatum (PMID 35104487)
- ZM 241385 inhibits the reaction [[Rotenone affects dopamine metabolic process] which results in decreased abundance of Dopamine], in Brain (PMID 34042043)
- repaglinide inhibits the reaction [Rotenone affects eating behavior] (PMID 36538285)
- Rotenone affects eating behavior (PMID 36538285)
- Rotenone results in decreased electron transport chain, in Mitochondria, Liver (PMID 2609)
- Rotenone results in decreased endochondral ossification, in Femur (PMID 28374803)
- asiaticoside inhibits the reaction [Rotenone results in decreased equilibrioception] (PMID 28238857)
- Rotenone results in decreased equilibrioception (PMID 28238857)
- Rotenone affects erythrocyte homeostasis, in Erythrocytes (PMID 36965781)
- vinpocetine inhibits the reaction [Rotenone affects erythrocyte homeostasis], in Erythrocytes (PMID 36965781)
- Rotenone results in increased erythrocyte maturation, in Bone Marrow (PMID 28374803)
- ITGAM protein promotes the reaction [[Rotenone co-treated with Soot] results in increased establishment of protein localization to membrane], in Neuroglia, Cells, Cultured (PMID 28283350)
- [ITGAM protein promotes the reaction [[Rotenone co-treated with Soot] results in increased establishment of protein localization to membrane]] which affects the localization of NCF1 protein, in Neuroglia, Cells, Cultured (PMID 28283350)
- empagliflozin inhibits the reaction [Rotenone affects exploration behavior] (PMID 35654124)
- repaglinide inhibits the reaction [Rotenone affects exploration behavior] (PMID 36538285)
- Rotenone affects exploration behavior (PMID 35654124, 36538285)
- 2-(2-amino-3-methoxyphenyl)-4H-1-benzopyran-4-one inhibits the reaction [Aprepitant inhibits the reaction [Rotenone results in increased glial cell activation]], in Corpus Striatum, Substantia Nigra (PMID 37224993)
- Agmatine inhibits the reaction [Rotenone results in increased glial cell activation], in Brain (PMID 30001633)
- Aprepitant inhibits the reaction [Rotenone results in increased glial cell activation], in Corpus Striatum, Substantia Nigra (PMID 37224993)
- Rotenone results in increased glial cell activation, in Brain (PMID 30001633)
- Rotenone results in increased glial cell activation, in Corpus Striatum, Substantia Nigra (PMID 37224993)
- Rotenone inhibits the reaction [[Glucose co-treated with S 4048] results in increased glucose 6-phosphate metabolic process], in Liver, Hepatocytes, Cells, Cultured (PMID 31974165)
- Rotenone inhibits the reaction [[[Glucose co-treated with S 4048] results in increased glucose 6-phosphate metabolic process] which results in increased abundance of Glucose-6-Phosphate], in Liver, Hepatocytes, Cells, Cultured (PMID 31974165)
- Rotenone results in decreased glucose homeostasis, in Blood (PMID 28374803)
- [Rotenone results in decreased glucose homeostasis] which results in decreased abundance of Blood Glucose, in Blood (PMID 28374803)
- asiaticoside inhibits the reaction [Rotenone results in decreased glutamate biosynthetic process], in Corpus Striatum (PMID 28238857)
- Levodopa inhibits the reaction [Rotenone results in decreased glutamate biosynthetic process], in Corpus Striatum (PMID 28238857)
- Rotenone results in decreased glutamate biosynthetic process, in Corpus Striatum (PMID 28238857)
- Catechin inhibits the reaction [Rotenone results in decreased glutamate catabolic process], in Corpus Striatum (PMID 35337893)
- Quercetin inhibits the reaction [Rotenone results in decreased glutamate catabolic process], in Corpus Striatum (PMID 35337893)
- Rotenone results in decreased glutamate catabolic process, in Corpus Striatum (PMID 35337893)
- Apigenin inhibits the reaction [Rotenone results in decreased glutathione biosynthetic process], in Substantia Nigra (PMID 28389404)
- asiaticoside inhibits the reaction [Rotenone results in decreased glutathione biosynthetic process], in Corpus Striatum (PMID 28238857)
- Bibenzyls inhibits the reaction [Rotenone results in decreased glutathione biosynthetic process], in PC12 Cells (PMID 28245986)
- GAPDH mutant form inhibits the reaction [Rotenone results in decreased glutathione biosynthetic process], in Myocardium, Cell Line (PMID 25725130)
- montelukast inhibits the reaction [Rotenone results in decreased glutathione biosynthetic process], in Corpus Striatum (PMID 30222980)
- Quercetin inhibits the reaction [Rotenone results in decreased glutathione biosynthetic process], in Brain (PMID 23357119)
- Rotenone results in decreased glutathione biosynthetic process, in Heart, Cell Line (PMID 25725130)
- Rotenone results in decreased glutathione biosynthetic process, in Brain (PMID 23357119)
- Rotenone results in decreased glutathione biosynthetic process, in PC12 Cells (PMID 28245986)
- Rotenone results in decreased glutathione biosynthetic process, in Substantia Nigra (PMID 28389404)
- Rotenone results in decreased glutathione biosynthetic process, in Corpus Striatum (PMID 28238857, 30222980)
- Rotenone results in decreased glutathione biosynthetic process, in Brain, Corpus Striatum (PMID 26446018)
- Rotenone results in decreased glutathione biosynthetic process, in Brain, Mesencephalon (PMID 26446018)
- salubrinal inhibits the reaction [Rotenone results in decreased glutathione biosynthetic process], in Brain, Corpus Striatum (PMID 26446018)
- salubrinal inhibits the reaction [Rotenone results in decreased glutathione biosynthetic process], in Brain, Mesencephalon (PMID 26446018)
- Quercetin inhibits the reaction [Rotenone results in decreased glutathione derivative biosynthetic process], in Brain (PMID 23357119)
- Rotenone results in decreased glutathione derivative biosynthetic process, in Brain (PMID 23357119)
- 1-(1-acetyl-piperidine-4-yl)-3-adamantan-1-yl-urea inhibits the reaction [Rotenone results in increased glutathione metabolic process], in Dopaminergic Neurons, Cell Line (PMID 30472438)
- 1-(1-acetyl-piperidine-4-yl)-3-adamantan-1-yl-urea inhibits the reaction [[Rotenone results in increased glutathione metabolic process] which results in decreased abundance of Glutathione], in Dopaminergic Neurons, Cell Line (PMID 30472438)
- Agmatine inhibits the reaction [[Rotenone affects glutathione metabolic process] which results in decreased abundance of Glutathione], in Mesencephalon (PMID 30001633)
- caryophyllene inhibits the reaction [[Rotenone affects glutathione metabolic process] which results in decreased abundance of Glutathione], in Mesencephalon (PMID 27316720)
- Curcumin analog inhibits the reaction [Rotenone affects glutathione metabolic process], in Dopaminergic Neurons, Cell Line (PMID 27535828)
- Curcumin analog inhibits the reaction [[Rotenone affects glutathione metabolic process] which results in decreased abundance of Glutathione], in Dopaminergic Neurons, Cell Line (PMID 27535828)
- Curcumin inhibits the reaction [Rotenone affects glutathione metabolic process], in Dopaminergic Neurons, Cell Line (PMID 27535828)
- Curcumin inhibits the reaction [[Rotenone affects glutathione metabolic process] which results in decreased abundance of Glutathione], in Dopaminergic Neurons, Cell Line (PMID 27535828)
- Edaravone inhibits the reaction [Rotenone affects glutathione metabolic process], in Pars Compacta (PMID 27108097)
- Edaravone inhibits the reaction [[Rotenone affects glutathione metabolic process] which results in decreased abundance of Glutathione], in Pars Compacta (PMID 27108097)
- Histone Deacetylase Inhibitors inhibits the reaction [icariin inhibits the reaction [Rotenone results in increased glutathione metabolic process]], in PC12 Cells (PMID 31251943)
- Histone Deacetylase Inhibitors inhibits the reaction [icariin inhibits the reaction [[Rotenone results in increased glutathione metabolic process] which results in increased oxidation of Glutathione]], in PC12 Cells (PMID 31251943)
- icariin inhibits the reaction [Rotenone results in increased glutathione metabolic process], in PC12 Cells (PMID 31251943)
- icariin inhibits the reaction [[Rotenone results in increased glutathione metabolic process] which results in increased oxidation of Glutathione], in PC12 Cells (PMID 31251943)
- PQQ Cofactor inhibits the reaction [Rotenone affects glutathione metabolic process], in Liver (PMID 25843018)
- PQQ Cofactor inhibits the reaction [Rotenone affects glutathione metabolic process], in Pars Compacta (PMID 27108097)
- PQQ Cofactor inhibits the reaction [[Rotenone affects glutathione metabolic process] which results in decreased abundance of Glutathione], in Liver (PMID 25843018)
- PQQ Cofactor inhibits the reaction [[Rotenone affects glutathione metabolic process] which results in decreased abundance of Glutathione], in Pars Compacta (PMID 27108097)
- PQQ Cofactor inhibits the reaction [Rotenone results in increased glutathione metabolic process], in Mesencephalon (PMID 26276080)
- PQQ Cofactor inhibits the reaction [[Rotenone results in increased glutathione metabolic process] which results in decreased abundance of Glutathione], in Mesencephalon (PMID 26276080)
- Roflumilast inhibits the reaction [[Rotenone affects glutathione metabolic process] which results in decreased abundance of Glutathione], in Corpus Striatum (PMID 36706892)
- Rotenone affects glutathione metabolic process, in Liver (PMID 25843018)
- Rotenone affects glutathione metabolic process, in Dopaminergic Neurons, Cell Line (PMID 27535828)
- Rotenone affects glutathione metabolic process, in Pars Compacta (PMID 27108097)
- Rotenone affects glutathione metabolic process, in Mesencephalon (PMID 27316720, 30001633)
- Rotenone affects glutathione metabolic process, in Corpus Striatum (PMID 35187747, 36706892, 36965781)
- Rotenone affects glutathione metabolic process, in Prefrontal Cortex (PMID 36965781)
- Rotenone affects glutathione metabolic process, in Cerebellum (PMID 36965781)
- [Rotenone affects glutathione metabolic process] which results in decreased abundance of Glutathione, in Liver (PMID 25843018)
- [Rotenone affects glutathione metabolic process] which results in decreased abundance of Glutathione, in Dopaminergic Neurons, Cell Line (PMID 27535828)
- [Rotenone affects glutathione metabolic process] which results in decreased abundance of Glutathione, in Pars Compacta (PMID 27108097)
- [Rotenone affects glutathione metabolic process] which results in decreased abundance of Glutathione, in Mesencephalon (PMID 27316720, 30001633)
- [Rotenone affects glutathione metabolic process] which results in decreased abundance of Glutathione, in Corpus Striatum (PMID 35187747, 36706892, 36965781)
- [Rotenone affects glutathione metabolic process] which results in decreased abundance of Glutathione, in Prefrontal Cortex (PMID 36965781)
- [Rotenone affects glutathione metabolic process] which results in decreased abundance of Glutathione, in Cerebellum (PMID 36965781)
- Rotenone results in increased glutathione metabolic process, in Mesencephalon (PMID 26276080)
- Rotenone results in increased glutathione metabolic process, in Dopaminergic Neurons, Cell Line (PMID 30472438)
- Rotenone results in increased glutathione metabolic process, in PC12 Cells (PMID 31251943)
- [Rotenone results in increased glutathione metabolic process] which results in decreased abundance of Glutathione, in Mesencephalon (PMID 26276080)
- [Rotenone results in increased glutathione metabolic process] which results in decreased abundance of Glutathione, in Dopaminergic Neurons, Cell Line (PMID 30472438)
- [Rotenone results in increased glutathione metabolic process] which results in increased oxidation of Glutathione, in PC12 Cells (PMID 31251943)
- taxifolin inhibits the reaction [[Rotenone affects glutathione metabolic process] which results in decreased abundance of Glutathione], in Corpus Striatum (PMID 35187747)
- vinpocetine inhibits the reaction [[Rotenone affects glutathione metabolic process] which results in decreased abundance of Glutathione], in Prefrontal Cortex (PMID 36965781)
- vinpocetine inhibits the reaction [[Rotenone affects glutathione metabolic process] which results in decreased abundance of Glutathione], in Cerebellum (PMID 36965781)
- vinpocetine inhibits the reaction [[Rotenone affects glutathione metabolic process] which results in decreased abundance of Glutathione], in Corpus Striatum (PMID 36965781)
- Apigenin inhibits the reaction [Rotenone results in decreased glutathione peroxidase activity], in Corpus Striatum (PMID 28389404)
- asiaticoside inhibits the reaction [Rotenone results in decreased glutathione peroxidase activity], in Corpus Striatum (PMID 28238857)
- Resveratrol inhibits the reaction [Rotenone results in decreased glutathione peroxidase activity], in Corpus Striatum (PMID 27016191)
- Rotenone results in decreased glutathione peroxidase activity, in Corpus Striatum (PMID 27016191, 28238857, 28389404)
- Rotenone results in decreased glutathione peroxidase activity, in Brain, Corpus Striatum (PMID 26446018)
- Rotenone results in decreased glutathione peroxidase activity, in Brain, Mesencephalon (PMID 26446018)
- Rotenone results in decreased glutathione peroxidase activity, in Liver (PMID 35253580)
- salubrinal inhibits the reaction [Rotenone results in decreased glutathione peroxidase activity], in Brain, Corpus Striatum (PMID 26446018)
- salubrinal inhibits the reaction [Rotenone results in decreased glutathione peroxidase activity], in Brain, Mesencephalon (PMID 26446018)
- taxifolin inhibits the reaction [Rotenone results in decreased glutathione peroxidase activity], in Corpus Striatum (PMID 35187747)
- Apigenin inhibits the reaction [Rotenone results in decreased glutathione transferase activity], in Corpus Striatum (PMID 28389404)
- Rotenone results in decreased glutathione transferase activity, in Corpus Striatum (PMID 28389404)
- Rotenone results in increased glycogen metabolic process, in Liver (PMID 28374803)
- [Rotenone results in increased glycogen metabolic process] which results in decreased abundance of Glycogen, in Liver (PMID 28374803)
- Rotenone results in decreased glycolytic process, in PC12 Cells (PMID 21736921)
- Rotenone results in increased glycolytic process, in Neuroglia, Cell Line, Tumor (PMID 7595576)
- Rotenone results in increased glycolytic process, in Brain, Synaptosomes (PMID 7595576)
- empagliflozin inhibits the reaction [Rotenone affects grooming behavior] (PMID 35654124)
